Relations of Homo sapiens RPL9P7 in Comparative Toxicogenomics Database, through Pathway Commons
Gene-to-gene relations here were derived automatically, often by joining two papers through a shared chemical. They need not mean that one gene acts on the other.

RPL9P7 has its state changed by AQP7 [PMID 11972053, 32406909]; AQP9 [PMID 11972053, 19341753, 32406909]; AS3MT [PMID 28537708, 32406909]; CTSL [PMID 23968587, 32406909]; GSTO1 [PMID 16930657, 32406909]; PNP [PMID 12928150, 19248796, 32406909]; SLCO1B1 [PMID 16479312, 32406909].
RPL9P7 is affected by 1-chloro-2,4-dinitrobenzene; arsenite(3-) [PMID 32406909]; cadmium atom [PMID 35301059]; ribonucleotide; tris(2-butoxyethyl) phosphate [PMID 29024780].
RPL9P7 is in a complex with G3BP1.